# TMEM135
Organism: Homo sapiens
Identifier: Q86UB9
Protein name: Transmembrane protein 135

Regulation collected from pathway and interaction resources:
- MYC (Myc proto-oncogene protein) activates TMEM135 [SPIKE; PMID 17093053]
- FOXP3 (Forkhead box protein P3) regulates transcription of TMEM135 [HTRIdb; PMID 20554955]

Intercellular roles and location: intracellular, transmembrane